An enzyme

## Reaction
- Release of an N-terminal amino acid, preferentially alanine, from a wide range of peptides, amides and arylamides

Name of this enzyme: cytosol alanyl aminopeptidase
EC 3.4.11.14
Class: Hydrolases > Acting on peptide bonds (peptidases) > Aminopeptidases
Also called: arylamidase; aminopolypeptidase; thiol-activated aminopeptidase; human liver aminopeptidase; puromycin-sensitive aminopeptidase; soluble alanyl aminopeptidase; cytosol aminopeptidase III; alanine aminopeptidase

## Comment
- A puromycin-sensitive, Co2+-activated zinc-sialoglycoprotein that is generally cytosolic. Multiple forms are widely distributed in mammalian tissues and body fluids. In peptidase family M1 (membrane alanyl aminopeptidase family)

## Orthologs
- puromycin-sensitive aminopeptidase (NPEPPS, K08776): human NPEPPS; Arabidopsis APM1

## History
- EC 3.4.11.14 created 1978

## References
- Starnes WL and Behal FJ. A human liver aminopeptidase. The amino acid and carbohydrate content, and some physical properties of a sialic acid containing glycoprotein. Biochemistry 13:3221-7 (1974) PMID:4841062
- Kao YJ et al. Human kidney alanine aminopeptidase: physical and kinetic properties of a sialic acid containing glycoprotein. Biochemistry 17:2990-4 (1978) PMID:698181
- Sidorowicz W et al. Multiple molecular forms of human alanine aminopeptidase: immunochemical properties. Clin Chim Acta 107:245-56 (1980) PMID:6108169
